Ligand: CD82
Organism: Homo sapiens
Protein name: CD82 antigen

Receptors in cell-cell communication lists:
1. CD37 (Leukocyte antigen CD37): listed by Cellinker (via LIANA), NicheNet v2
2. ITGB2 (Integrin beta-2): listed by NicheNet v2